Reaction: NAD+ + Retinol <-> NADH + H+ + all-trans-Retinal (SABIO-RK)

Homo sapiens: alcohol dehydrogenase (EC 1.1.1.1).
  all-trans-Retinal + H+ + NADH => Retinol + NAD+; rate law Michaelis-Menten; recombinant; pH 7.4, 37 °C; concentration(unknown compound) 1e-05 to 4e-05 mg/ml, concentration(NADH) 0.00133 M, Km(all-trans-Retinal) 8e-07 ± 1e-07 M, concentration(all-trans-Retinal) 8e-08 to 8e-06 M, kcat 5 ± 0.1667 s^-1, kcat/Km(all-trans-Retinal) 6.3e+06 ± 8.167e+05 M^-1 s^-1
  NADH + all-trans-Retinal + H+ => NAD+ + Retinol; rate law Michaelis-Menten; recombinant; pH 7.4, 37 °C; kcat 0.08333 ± 0.001667 s^-1, concentration(all-trans-Retinal) 4e-08 to 4e-06 M, Km(all-trans-Retinal) 4e-07 ± 4e-08 M, concentration(unknown compound) 5e-05 to 0.0002 mg/ml, concentration(NADH) 0.001 M, kcat/Km(all-trans-Retinal) 2.167e+05 ± 2.167e+04 M^-1 s^-1
Homo sapiens: alcohol dehydrogenase (EC 1.1.1.1), ADH1B (P00325). Source: Identification and characterisation of two allelic forms of human alcohol dehydrogenase 2 (PMID 11964133).
  NAD+ + Retinol => NADH + all-trans-Retinal; tissue leukocyte; recombinant; pH 7.5, 25 °C; Km(Retinol) 1.1e-05 M, kcat 0.08667 s^-1, kcat/Km(Retinol) 7833 M^-1 s^-1
  NAD+ + Retinol => NADH + all-trans-Retinal; tissue leukocyte; recombinant; pH 7.5, 25 °C; kcat 0.11 s^-1, kcat/Km(Retinol) 9167 M^-1 s^-1, Km(Retinol) 1.2e-05 M
Homo sapiens: alcohol dehydrogenase (EC 1.1.1.1), ADH1B (P00325). Source: The specificity of alcohol dehydrogenase with cis-retinoids. Activity with 11-cis-retinol and localization in retina (PMID 15096205).
  Retinol + NAD+ => NADH + all-trans-Retinal; recombinant; pH 7.5, 25 °C; Km(Retinol) 3e-05 ± 8e-06 M, concentration(Retinol) 3e-06 to 0.0003 M, kcat/Km(Retinol) 950 ± 266.7 M^-1 s^-1, concentration(NAD+) 0.0024 M, kcat 0.02833 ± 0.001667 s^-1
  Retinol + NAD+ => NADH + all-trans-Retinal; recombinant; pH 7.5, 25 °C; kcat/Km(Retinol) 950 ± 266.7 M^-1 s^-1, concentration(Retinol) 3.3e-06 to 0.00033 M, kcat 0.25 ± 0.01667 s^-1, Km(Retinol) 3.3e-05 ± 9e-06 M, concentration(NAD+) 0.0024 M
  NADH + all-trans-Retinal => Retinol + NAD+; recombinant; pH 7.5, 25 °C; concentration(all-trans-Retinal) 1.1e-06 to 0.00011 M, concentration(NADH) 0.001 M, kcat 0.01833 ± 0.001667 s^-1, kcat/Km(all-trans-Retinal) 1667 ± 333.3 M^-1 s^-1, Km(all-trans-Retinal) 1.1e-05 ± 2e-06 M
  all-trans-Retinal + NADH => NAD+ + Retinol; recombinant; pH 7.5, 25 °C; concentration(all-trans-Retinal) 1.2e-06 to 0.00012 M, kcat/Km(all-trans-Retinal) 4.583e+04 ± 1.217e+04 M^-1 s^-1, Km(all-trans-Retinal) 1.2e-05 ± 3e-06 M, kcat 0.55 ± 0.05 s^-1, concentration(NADH) 0.001 M
Homo sapiens: alcohol dehydrogenase (EC 1.1.1.1), ADH1B (P00325). Source: Kinetics of human alcohol dehydrogenase with ring-oxidized retinoids: effect of Tween 80 (PMID 15369820).
  all-trans-Retinal + NADH => Retinol + NAD+; recombinant; pH 7.5, 25 °C; kcat 0.01833 ± 0.001667 s^-1, Km(all-trans-Retinal) 1.1e-05 ± 2e-06 M, kcat/Km(all-trans-Retinal) 1667 ± 333.3 M^-1 s^-1, concentration(all-trans-Retinal) 1.1e-06 to 0.00011 M, concentration(NADH) 0.001 M
  all-trans-Retinal + NADH => Retinol + NAD+; recombinant; pH 7.5, 25 °C; concentration(NADH) 0.001 M, kcat/Km(all-trans-Retinal) 4.667e+04 ± 1.25e+04 M^-1 s^-1, concentration(all-trans-Retinal) 1.2e-06 to 0.00012 M, kcat 0.55 ± 0.05 s^-1, Km(all-trans-Retinal) 1.2e-05 ± 3e-06 M
  Retinol + NAD+ => NADH + all-trans-Retinal; recombinant; pH 7.5, 25 °C; concentration(NAD+) 0.0024 M, Km(Retinol) 2.8e-06 ± 3e-07 M, concentration(Retinol) 2.8e-07 to 2.8e-05 M, kcat/Km(Retinol) 9e+04 ± 1.167e+04 M^-1 s^-1, kcat 0.25 ± 0.01667 s^-1
Homo sapiens: alcohol dehydrogenase (EC 1.1.1.1), ADH1B (P00325). Source: Comparative functional analysis of human medium-chain dehydrogenases, short-chain dehydrogenases/reductases and aldo-keto reductases with retinoids (PMID 16787387).
  NAD+ + Retinol => H+ + NADH + all-trans-Retinal; tissue liver; rate law Michaelis-Menten; recombinant; pH 7.4, 37 °C; Km(Retinol) 3e-07 ± 1e-07 M, concentration(unknown compound) 5e-05 to 0.0002 mg/ml, concentration(NAD+) 0.0024 M, concentration(Retinol) 3e-08 to 3e-06 M, kcat 0.35 ± 0.01667 s^-1, kcat/Km(Retinol) 1.167e+06 ± 3.833e+05 M^-1 s^-1
Homo sapiens: alcohol dehydrogenase (EC 1.1.1.1), ADH4 (P08319). Source: The specificity of alcohol dehydrogenase with cis-retinoids. Activity with 11-cis-retinol and localization in retina (PMID 15096205).
  Retinol + NAD+ => NADH + all-trans-Retinal
  all-trans-Retinal + NADH => NAD+ + Retinol
  values for wildtype isoenzyme ADH1B1, pH 7.5, 25.0 °C: Km(Retinol) 3e-05 M, kcat(Retinol) 0.02833 s^-1, kcat/Km(Retinol) 950 M^-1 s^-1, Km(all-trans-Retinal) 1.1e-05 M, kcat(all-trans-Retinal) 0.01833 s^-1, kcat/Km(all-trans-Retinal) 1667 M^-1 s^-1
  values for wildtype isoenzyme ADH1B2, pH 7.5, 25.0 °C: Km(Retinol) 3.3e-05 M, kcat(Retinol) 0.25 s^-1, kcat/Km(Retinol) 950 M^-1 s^-1, Km(all-trans-Retinal) 1.2e-05 M, kcat(all-trans-Retinal) 0.55 s^-1, kcat/Km(all-trans-Retinal) 4.583e+04 M^-1 s^-1
  values for mutant M141L isoenzyme ADH4, pH 7.5, 25.0 °C: Km(Retinol) 9e-06 M, kcat(Retinol) 0.3333 s^-1, kcat/Km(Retinol) 3.7e+04 M^-1 s^-1, Km(all-trans-Retinal) 1.7e-05 M, kcat(all-trans-Retinal) 0.5167 s^-1, kcat/Km(all-trans-Retinal) 3.042e+04 M^-1 s^-1
Homo sapiens: alcohol dehydrogenase (EC 1.1.1.1), ADH4 (P08319). Source: Kinetics of human alcohol dehydrogenase with ring-oxidized retinoids: effect of Tween 80 (PMID 15369820).
  NAD+ + Retinol => all-trans-Retinal + NADH; recombinant; pH 7.5, 25 °C; kcat/Km(Retinol) 3.833e+04 ± 4167 M^-1 s^-1, Km(Retinol) 2.3e-05 ± 2e-06 M, concentration(NAD+) 0.0024 M, concentration(Retinol) 2.3e-06 to 0.00023 M, kcat 0.9 ± 0.03333 s^-1
  all-trans-Retinal + NADH => NAD+ + Retinol; recombinant; pH 7.5, 25 °C; Km(all-trans-Retinal) 3.4e-05 ± 6e-06 M, kcat 1.833 ± 0.4167 s^-1, kcat/Km(all-trans-Retinal) 5.5e+04 ± 1.6e+04 M^-1 s^-1, concentration(all-trans-Retinal) 3.4e-06 to 0.00034 M, concentration(NADH) 0.00077 M
  Retinol + NAD+ => NADH + all-trans-Retinal; recombinant; pH 7.5, 25 °C; concentration(NAD+) 0.0024 M, concentration(Retinol) 2.4e-07 to 2.4e-05 M, kcat/Km(Retinol) 4.383e+05 ± 7.333e+04 M^-1 s^-1, Km(Retinol) 2.4e-06 ± 4e-07 M, kcat 1.05 ± 0.01667 s^-1
  NAD+ + Retinol => NADH + all-trans-Retinal; recombinant; pH 7.5, 25 °C; kcat 1.05 ± 0.01667 s^-1, Km(Retinol) 4e-06 ± 3e-07 M, concentration(NAD+) 0.0024 M, kcat/Km(Retinol) 2.625e+05 ± 2e+04 M^-1 s^-1, concentration(Retinol) 4e-07 to 4e-05 M
  NAD+ + Retinol => NADH + all-trans-Retinal; recombinant; pH 7.5, 25 °C; concentration(NAD+) 0.0024 M, Km(Retinol) 8.2e-06 ± 1.1e-06 M, kcat 1.067 ± 0.03333 s^-1, concentration(Retinol) 8.2e-07 to 8.2e-05 M, kcat/Km(Retinol) 1.3e+05 ± 1.833e+04 M^-1 s^-1
  NAD+ + Retinol => all-trans-Retinal + NADH; recombinant; pH 7.5, 25 °C; concentration(NAD+) 0.0024 M, kcat/Km(Retinol) 8.833e+04 ± 6833 M^-1 s^-1, Km(Retinol) 1.19e-05 ± 9e-07 M, concentration(Retinol) 1.19e-06 to 0.000119 M, kcat 1.05 ± 0.01667 s^-1
  Retinol + NAD+ => NADH + all-trans-Retinal; recombinant; pH 7.5, 25 °C; concentration(Retinol) 1.42e-05 to 0.00142 M, Km(Retinol) 0.000142 ± 8e-06 M, kcat 0.6667 ± 0.01667 s^-1, kcat/Km(Retinol) 4717 ± 333.3 M^-1 s^-1, concentration(NAD+) 0.0024 M
  NAD+ + Retinol => NADH + all-trans-Retinal; inhibited by Tween 80; rate law Competitive inhibition; recombinant; pH 7.5, 25 °C; Ki(Tween 80) 1.9e-05 ± 4e-06, concentration(NAD+) 0.0024 M, kcat/Km(Retinol) 4.383e+05 ± 7.333e+04 M^-1 s^-1, concentration(Tween 80) 0 to 0.001, Km(Retinol) 2.4e-06 ± 4e-07 M, kcat 1.05 ± 0.01667 s^-1
Homo sapiens: alcohol dehydrogenase (EC 1.1.1.1), ADH4 (P08319). Source: Comparative functional analysis of human medium-chain dehydrogenases, short-chain dehydrogenases/reductases and aldo-keto reductases with retinoids (PMID 16787387).
  Retinol + NAD+ => NADH + H+ + all-trans-Retinal; rate law Michaelis-Menten; recombinant; pH 7.4, 37 °C; concentration(NAD+) 0.0024 M, Km(Retinol) 3e-07 ± 3e-08 M, kcat/Km(Retinol) 1.067e+07 ± 1.117e+06 M^-1 s^-1, concentration(Retinol) 3e-08 to 3e-06 M, kcat 3.167 ± 0.1 s^-1, concentration(unknown compound) 1e-05 to 4e-05 mg/ml
Homo sapiens: retinol dehydrogenase (EC 1.1.1.105).
  all-trans-Retinal + NADH + H+ => Retinol + NAD+; recombinant; pH 7.4, 37 °C; concentration(all-trans-Retinal) 5e-06 M, concentration(unknown compound) 0.00125 mg/ml, concentration(NADH) 6.25e-05 to 0.002 M, Km(NADH) 0.0013 ± 0.0002 M
  NAD+ + Retinol => all-trans-Retinal + H+ + NADH; recombinant; pH 7.4, 37 °C; concentration(unknown compound) 2e-05 to 0.0001 mg/ml, concentration(Retinol) 5e-06 M, Km(NAD+) 0.0025 ± 0.00019 M, concentration(NAD+) 0.0004 to 0.0064 M, Vmax 2.5e-06 ± 8.333e-08 mol s^-1 g^-1
  all-trans-Retinal + H+ + NADH => NAD+ + Retinol; recombinant; pH 7.4, 37 °C; concentration(unknown compound) 2e-05 to 0.0001 mg/ml, Vmax 1.517e-05 ± 5e-07 mol s^-1 g^-1, Km(NADH) 0.0013 ± 0.00012 M, concentration(NADH) 0.0002 to 0.0064 M, concentration(all-trans-Retinal) 5e-06 M
Homo sapiens: retinol dehydrogenase (EC 1.1.1.105), RDH16 (O75452). Source: Comparative functional analysis of human medium-chain dehydrogenases, short-chain dehydrogenases/reductases and aldo-keto reductases with retinoids (PMID 16787387).
  NAD+ + Retinol => NADH + H+ + all-trans-Retinal; rate law Michaelis-Menten; recombinant; pH 7.4, 37 °C; Km(Retinol) 1.1e-06 ± 1e-07 M, concentration(Retinol) 1.1e-07 to 1.1e-06 M, concentration(NAD+) 0.0012 M, concentration(unknown compound) 0.001 mg/ml, kcat/Km(Retinol) 1.833e+04 ± 333.3 M^-1 s^-1, kcat 0.02 ± 0.0003333 s^-1
Homo sapiens: retinol dehydrogenase (EC 1.1.1.105), RDH11 (Q8TC12). Source: Evidence that the human gene for prostate short-chain dehydrogenase/reductase (PSDR1) encodes a novel retinal reductase (RalR1) (PMID 12036956).
  Retinol + NAD+ => H+ + all-trans-Retinal + NADH; tissue prostate; recombinant; pH 7.4, 37 °C; Km(NAD+) 0.00068 ± 8e-05 M, concentration(unknown compound) 0.015 mg/ml, concentration(NAD+) 0.00025 to 0.003 M
Mesocricetus auratus: alcohol dehydrogenase (EC 1.1.1.1). Source: Isolation and characterization of three alcohol dehydrogenase isozymes from Syrian golden hamsters (PMID 8730210).
  Retinol + NAD+ => NADH + all-trans-Retinal; tissue liver; rate law Michaelis-Menten; pH 7.5, 25 °C; kcat/Km(NAD+) 7833 M^-1 s^-1, concentration(unknown compound) 1e-09 to 1e-08 M, concentration(NAD+) 0.0024 M, Km(Retinol) 5e-05 M, kcat 0.35 s^-1
  Retinol + NAD+ => NADH + all-trans-Retinal; tissue liver; rate law Michaelis-Menten; pH 7.5, 25 °C; concentration(unknown compound) 1e-09 to 1e-08 M, kcat 1.9 s^-1, kcat/Km(NAD+) 7e+04 M^-1 s^-1, Km(Retinol) 3e-05 M, concentration(NAD+) 0.0024 M
  Retinol + NAD+ => all-trans-Retinal + NADH; tissue testis; rate law Michaelis-Menten; pH 7.5, 25 °C; kcat 1.3 s^-1, concentration(NAD+) 0.0024 M, kcat/Km(NAD+) 6.5e+04 M^-1 s^-1, Km(Retinol) 2e-05 M, concentration(unknown compound) 1e-09 to 1e-08 M
Mus musculus: alcohol dehydrogenase (EC 1.1.1.1), Adh1 (P00329). Source: The specificity of alcohol dehydrogenase with cis-retinoids. Activity with 11-cis-retinol and localization in retina (PMID 15096205).
  NAD+ + Retinol => NADH + all-trans-Retinal; recombinant; pH 7.5, 25 °C; concentration(Retinol) 3.1e-06 to 0.00031 M, concentration(NAD+) 0.0003 M, kcat/Km(Retinol) 2.958e+04 ± 5000 M^-1 s^-1, kcat 0.9167 ± 0.05 s^-1, Km(Retinol) 3.1e-05 ± 5e-06 M
  all-trans-Retinal + NADH => Retinol + NAD+; recombinant; pH 7.5, 25 °C; concentration(NADH) 0.001 M, concentration(all-trans-Retinal) 9.3e-07 to 9.3e-05 M, kcat 0.3167 ± 0.01667 s^-1, kcat/Km(all-trans-Retinal) 3.408e+04 ± 4417 M^-1 s^-1, Km(all-trans-Retinal) 9.3e-06 ± 1.1e-06 M
Mus musculus: alcohol dehydrogenase (EC 1.1.1.1), Adh4 (Q9QYY9). Source: The specificity of alcohol dehydrogenase with cis-retinoids. Activity with 11-cis-retinol and localization in retina (PMID 15096205).
  NAD+ + Retinol => all-trans-Retinal + NADH; recombinant; pH 7.5, 25 °C; kcat 2.083 ± 0.08333 s^-1, concentration(Retinol) 2.3e-06 to 0.00023 M, kcat/Km(Retinol) 9.133e+04 ± 1.65e+04 M^-1 s^-1, Km(Retinol) 2.3e-05 ± 4e-06 M, concentration(NAD+) 0.0024 M
  all-trans-Retinal + NADH => NAD+ + Retinol; recombinant; pH 7.5, 25 °C; kcat/Km(all-trans-Retinal) 5e+04 ± 8750 M^-1 s^-1, concentration(all-trans-Retinal) 1.1e-06 to 0.00011 M, concentration(NADH) 0.00077 M, kcat 0.55 ± 0.03333 s^-1, Km(all-trans-Retinal) 1.1e-05 ± 2e-06 M